Organism: Homo sapiens
Source: Surfaceome, subclasses

Members (4):
SORCS1, SORCS2, SORCS3, SORT1

Category: Other_receptors;VPS10R